GSTM4
Organism: Homo sapiens
Identifier: Q03013
Protein name: Glutathione S-transferase Mu 4

Regulation collected from pathway and interaction resources:
E2F4 (Transcription factor E2F4) regulates transcription of GSTM4 [HTRIdb; PMID 17531812]
EWSR1 (RNA-binding protein EWS) induces transcription of GSTM4 [ExTRI, NTNU.Curated; PMID 19718047]
Binding partners, no direction known: APLP1 [HPRD, SPIKE; PMID 16169070]; GSTM3 [HINT, HuRI, IntAct; PMID 33961781, 31515488, 32296183]; GSTM4 [HINT, HPRD; PMID 10587441, 10905636, 8349586, 1530570]; GSTM5 [HINT, HuRI, IntAct; PMID 33961781, 32296183]; IGSF21 [HPRD, SPIKE; PMID 16169070, 17145710]; LRIF1 [HPRD, SPIKE; PMID 16169070]; MED31 [HPRD, SPIKE; PMID 16169070]; NELFCD [HPRD, SPIKE; PMID 16169070]; TLE1 [HPRD, SPIKE; PMID 16169070]; TP53 [HPRD, SPIKE; PMID 16169070, 16713569]; UNC119 [HPRD, SPIKE; PMID 16169070]; ZBTB16 [HPRD, SPIKE; PMID 16169070]

Intercellular roles and location: intracellular